# PLCB1 (phospholipase C beta 1)

Organism: Homo sapiens
Source: PhosphoSitePlus regulatory sites

Modified sites with a known effect (2):
- S887 phosphorylation: HSQPAPGsVKAPAKT | function: intracellular localization | PMID 21338571
- S982 phosphorylation: KKKSEPSsPDHGSST | function: enzymatic activity, induced | note: S982 critical in IGF mediated activation of nuclear PI cycle | PMID 11287604

Protein type: Carbohydrate Metabolism - inositol phosphate; EC 3.1.4.11; Phospholipase
UniProt: Q9NQ66
